MNXR186904: reaction in the MetaNetX namespace

Reaction: Petrobactin (MNXM20400) + ACP (MNXM740696) = O-[S-(3,4-dihydroxybenzoyl)pantetheine-4'-phosphoryl]serine residue (MNXM6851) + N(1)-(3,4-dihydroxybenzoyl)-N(8),N'(8)-citryl-bis(spermidine) (MNXM8926)
Not balanced or not checked.
Compounds:
- Petrobactin (MNXM20400; keggC:C22273), C34H50N6O11, charge 0, SMILES O=C(CC(O)(CC(=O)NCCCCNCCCNC(=O)C1=CC=C(O)C(O)=C1)C(=O)O)NCCCCNCCCNC(=O)C1=CC=C(O)C(O)=C1
- ACP (MNXM740696; seedM:cpd11493)
- O-[S-(3,4-dihydroxybenzoyl)pantetheine-4'-phosphoryl]serine residue (MNXM6851; chebi:144963), C21H29N3O11PS*2, charge -1, SMILES [*]N[C@@H](COP(=O)([O-])OCC(C)(C)[C@@H](O)C(=O)NCCC(=O)NCCSC(=O)C1=CC=C(O)C(O)=C1)C([*])=O
- N(1)-(3,4-dihydroxybenzoyl)-N(8),N'(8)-citryl-bis(spermidine) (MNXM8926; chebi:149594), C27H48N6O8, charge 2, SMILES [NH3+]CCC[NH2+]CCCCNC(=O)CC(O)(CC(=O)NCCCC[NH2+]CCCNC(=O)C1=CC=C(O)C(O)=C1)C(=O)[O-]

The same reaction in each source database:
- ModelSEED rxn46496: 34-DHB-AsbD-Proteins + N1-(3,4-dihydroxybenzoyl)-N8,N'8-citryl-bis(spermidine) = H+ + ACP + petrobactin
